Category: Monocytic leukemia cells
Organism: Homo sapiens
Source: Exocarta, tissue

Members (5):
CD63, CD81, CD9, SDCBP, TSG101